Signal transduction pathway of a canonical two-component system (TCS)
The response regulator BqsR/CarR controls ferrous iron (Fe2+) acquisition in Pseudomonas aeruginosa. Alexander Paredes, et al. bioRxiv. 2025 Oct 11;NA(NA). PMC12632288, F1

The signal transduction pathway of a canonical two-component system (TCS). Membrane-bound His kinases (HK) generally function as homodimers; when activated by an extracytoplasmic signal, the cytosolic kinase catalytic core of one HK monomer phosphorylates the same subunit of the neighboring dimer by transferring the γ-phosphate of ATP to the conserved His residue located in the dimerization and His phosphotransfer (DHp) domain. Upon the completion of this autophosphorylation event, the linked cytosolic response regulator (RR) accepts the transfer of the phosphate group to a conserved Asp within its N-terminal regulatory domain. As a result, the phosphorylated RR undergoes dynamical and conformational changes (generally dimerization) that modify the affinity of the RR to particular genes, ultimately leading to an altered transcriptional response
